# Transferred to 1.14.14.141
EC 1.14.13.102
Class: Oxidoreductases > Acting on paired donors, with incorporation or reduction of molecular oxygen > With NADH or NADPH as one donor, and incorporation of one atom of oxygen into the other donor

Comment
- Transferred entry: psoralen synthase. Now EC 1.14.14.141, psoralen synthase

History
- EC 1.14.13.102 created 2007, deleted 2018
